Regulon: NrtR regulon
Species: Streptococcus suis 05ZYH33
Database: RegPrecise 3
Biological process: NAD biosynthesis
Effector: Adenosine diphosphate ribose
Regulator family: NrtR
Regulator locus tag: SSU05_1971
Regulog: NrtR - Streptococcaceae
Regulator type: Transcription factor
Regulation mode: repressor
Size: 4 genes in 1 operons
Method: comparative genomics reconstruction; positions are relative to the first gene's start codon

Regulated operons:
Operon nadR-nadR-pnuC-nrtR
  Site: ATCTTTTTATAAAAAAATATA at -90 (score 4.6)
  nadR (SSU05_1974): Nicotinamide-nucleotide adenylyltransferase, NadR family (EC 2.7.7.1) / Ribosylnicotinamide kinase (EC 2.7.1.22)
  nadR (SSU05_1973): Nicotinamide-nucleotide adenylyltransferase, NadR family (EC 2.7.7.1) / Ribosylnicotinamide kinase (EC 2.7.1.22)
  pnuC (SSU05_1972): Ribosyl nicotinamide transporter, PnuC-like
  nrtR (SSU05_1971): NAD biosynthesis transcriptional regulator NrtR, NrtR family
